Curated chemical-gene interactions, Comparative Toxicogenomics Database
Organism: Sus scrofa

Interactions in context:
- the compound inhibits the reaction [bisphenol A results in decreased expression of ALB protein] (PMID 37999554)
- the compound inhibits the reaction [bisphenol A results in decreased expression of CLDN1 mRNA] (PMID 37999554)
- the compound inhibits the reaction [bisphenol A results in increased expression of GCLC mRNA] (PMID 37999554)
- the compound inhibits the reaction [bisphenol A results in increased expression of GCLM mRNA] (PMID 37999554)
- the compound inhibits the reaction [bisphenol A results in increased activity of GPT protein] (PMID 37999554)
- the compound inhibits the reaction [bisphenol A results in decreased expression of HMOX1 mRNA] (PMID 37999554)
- the compound inhibits the reaction [bisphenol A results in increased expression of KEAP1 mRNA] (PMID 37999554)
- the compound inhibits the reaction [bisphenol A results in decreased expression of NOX1 mRNA] (PMID 37999554)
- the compound inhibits the reaction [bisphenol A results in decreased expression of SDHA mRNA] (PMID 37999554)
- the compound inhibits the reaction [bisphenol A results in decreased expression of SOD2 mRNA] (PMID 37999554)
- the compound inhibits the reaction [bisphenol A results in decreased expression of TJP2 mRNA] (PMID 37999554)

Effects on cell and tissue processes:
- the compound inhibits the reaction [bisphenol A results in increased alkaline phosphatase activity], in Serum (PMID 37999554)
- the compound inhibits the reaction [[bisphenol A affects cholesterol metabolic process] which results in decreased abundance of Cholesterol], in Serum (PMID 37999554)
- the compound inhibits the reaction [[bisphenol A results in increased detection of oxidative stress] which results in decreased abundance of Glutathione], in Serum (PMID 37999554)
- the compound inhibits the reaction [[bisphenol A results in increased detection of oxidative stress] which results in decreased abundance of Glutathione], in Jejunum (PMID 37999554)
- the compound inhibits the reaction [[bisphenol A results in increased detection of oxidative stress] which results in increased abundance of Malondialdehyde], in Serum (PMID 37999554)
- the compound inhibits the reaction [[bisphenol A results in increased detection of oxidative stress] which results in increased abundance of Malondialdehyde], in Jejunum (PMID 37999554)
- the compound inhibits the reaction [bisphenol A results in increased diamine oxidase activity], in Serum (PMID 37999554)
- the compound inhibits the reaction [[bisphenol A affects digestive system process] which results in decreased protein digestion], in Digestive System (PMID 37999554)
- the compound inhibits the reaction [[bisphenol A affects glucose metabolic process] which results in decreased abundance of Glucose], in Serum (PMID 37999554)
- the compound inhibits the reaction [bisphenol A results in decreased lactase activity], in Jejunum (PMID 37999554)
- the compound inhibits the reaction [bisphenol A results in increased lactate dehydrogenase activity], in Serum (PMID 37999554)
- the compound inhibits the reaction [[bisphenol A affects lactate metabolic process] which results in increased abundance of Lactic Acid], in Serum (PMID 37999554)
- the compound inhibits the reaction [bisphenol A results in decreased maltose alpha-glucosidase activity], in Jejunum (PMID 37999554)
- the compound inhibits the reaction [bisphenol A results in decreased sucrose alpha-glucosidase activity], in Jejunum (PMID 37999554)
- the compound inhibits the reaction [bisphenol A results in decreased superoxide dismutase activity], in Serum (PMID 37999554)
- the compound inhibits the reaction [bisphenol A results in decreased superoxide dismutase activity], in Jejunum (PMID 37999554)

Compound: Cysteine (MeSH D003545)
